Azabon (USAN)
KEGG drug D03019

[Properties]
- Formula: C14H20N2O2S
- Exact mass: 280.1245
- Mol weight: 280.39

[Efficacy]
- Stimulant (central)

[Cross-references]
- CAS: 1150-20-5
- PubChem: 17397175
- LigandBox: D03019
- NIKKAJI: J8.651G
